Pathway: urea degradation
Organism: Paraburkholderia phytofirmans (strain DSM 17436 / LMG 22146 / PsJN) (Burkholderia phytofirmans)

Class: Nitrogen metabolism

Sub-pathway: CO(2) and NH(3) from urea (urease route)
Step 1 of 1: Urease subunit gamma, gene ureA (Bphyt_0930), UniProt B2T0P7, EC 3.5.1.5
  urea + 2 H2O + H(+) = hydrogencarbonate + 2 NH4(+) [RHEA:20557]
  Location: Cytoplasm
  Evidence for the pathway: by sequence model
Step 1 of 1: Urease subunit beta, gene ureB (Bphyt_0929), UniProt B2T0P6, EC 3.5.1.5
  urea + 2 H2O + H(+) = hydrogencarbonate + 2 NH4(+) [RHEA:20557]
  Location: Cytoplasm
  Evidence for the pathway: by sequence model
